Text mining of the figure suggests these Homo sapiens genes: PTEN, TSC2, RHEB, MTOR, CTNNB1, EIF4E
Text mining of the figure suggests these Mus musculus genes: Pten, Tsc2, Rheb, Mtor, Ctnnb1, Eif4e

Caption: Physiological regulation of the mTOR signaling pathway. mTOR controls multiple downstream effectors, such as S6K/S6/nucleophosmin and 4EBP1/eIF4E, which regulate protein synthesis and other processes related to cellular growth, proliferation, metabolism, and survival. In response to environmental or physiological stimuli, multiple upstream pathways, primarily involving cascades of protein kinases, may either activate (PI3K/Akt, ERK) or inhibit (REDD1/REDD2, LKβ1/AMPK) mTOR via modulation of the tuberin-hamartin complex and Rheb GTPase. In anabolic states, such as with insulin, growth factor, or nutrient stimulation, PI3K/Akt and ERK activate the mTOR pathway and induce protein synthesis, cell growth and proliferation. Conversely, in catabolic states, the REDD1/REDD2 and LKβ1/AMPK pathways respond to hypoxia or energy/nutrient deprivation by inhibiting the mTOR pathway and thus slowing protein synthesis, cell growth, and metabolism. In the disease of TSC, mutation of one of the TSC genes leads to disinhibition or hyperactivation of the mTOR pathway, causing dysregulated growth and proliferation and predisposing to tumor formation. In addition to genetic mutations, acquired brain injuries may cause abnormal activation of mTOR and related pathways, which may lead to cellular and molecular changes promoting epileptogenesis (See ). Note that this schematic figure is oversimplified for clarity, as upstream regulators, feedback loops, intermediary steps, and alternative pathways (e.g. mTORC1 vs. mTORC2) are not shown. Abbreviations: 4EBP1 – elongation factor 4E binding protein 1; AMPK – AMP-activated protein kinase; eIF4E – elongation initiation factor 4E; ERK – extracellular signal-regulated protein kinase; GAP – GTPase activating protein; mTOR – mammalian target of rapamycin; PI3K – phosphatidylinositide-3 kinase; PKB – protein kinase B (a.k.a Akt); PTEN - phosphatase and tensin homolog deleted on chromosome ten; Rheb – Ras homolog expressed in brain; S6K – ribosomal S6 kinase.
Paper: Mammalian Target of Rapamycin (mTOR) Inhibition as a Potential Antiepileptogenic Therapy: From Tuberous Sclerosis to Common Acquired Epilepsies. Michael Wong. Epilepsia. ;51(1):27-36. PMC3022513, F1
Pathway figure: Physiological regulation of the mTOR signaling pathway
